perfluorooctanoic acid (part 1 of 4)
Mus musculus, Comparative Toxicogenomics Database, MeSH C023036

Perfluorooctanoic acid results in increased expression of mRNA:
- Abca1, Abcc2, Abcd3, Acaa1a, Acaa1b, Acaca, Acacb, Acadl, Acadm, Acadvl, Acot1, Acot2, Acot3, Acot4, Acot8, Acox1, Acsl3, Acsl4, Acsl5, Adipor1, Adipor2, AKR1C3, Aldh1a1, Aldh1a7, Aldh3a2, Aldh9a1, Cept1, Cpt1a, Cpt1b, Crat, Crot, Cyp17a1, CYP2B6, Cyp4a14, Cyp51, Dbi, Decr2, Dhrs4, Ech1, Eci1, Eci2, Ehhadh, Elovl1, Ephx2, Fabp1, Fabp2, Fdps, Gpam, Hadha, Hadhb, Hmgcl, Hmgcs1, Hmgcs2, Hsd17b4, Hsd17b7, Ldlr, Lepr, Lss, Me1, Mgll, Mlycd, Mttp, Pisd, Pitpnb, Pla2g6, Pla2g7, Plcb1, Plin2, Pltp, Ppargc1b, Rdh11, Scd1, Scd2, Sgms1, Slc27a1, Slc27a2, Soat1, Sqle, St3gal5, Vldlr (PMID 17681415)
- Abcc12, Abhd6, Acsf2, Apob, Aqp3, Arhgap27, Bhlhb9, Cbfa2t3, Cfap251, Chchd10, Cox6b2, Ctse, Cyp3a59, Cyp4a32, Dgkh, Eln, Epb41l4a, Fam217b, Gpat3, Grhl1, Hsd17b11, Ifi211, Il1rn, Limch1, Matn2, Mrgprb11-ps, Mthfd1l, Myo15b, Or2y7, Otop1, Plat, Plbd1, Rab30, Ranbp17, Retsat, Rgs10, Scube1, Sh3pxd2b, Srebf2, Themis, Trpm4, Tsku, Ucp3, Usp2, Zfp449 (PMID 30711707)
- Acaa1a, Acad10, Acad11, Acat2, Acsl1, Angptl4, C4a, C6, Ccnd1, Cdc20, Cdkn1a, Cdkn3, Cpt2, Cyp2a5, Cyp2b10, Cyp2b13, Cyp2c37, Cyp2c54, Cyp2c55, Cyp3a11, Elovl6, Fabp4, Gadd45b, Gsta5, Gstm4, Gstp1, Gstt2, Igf1, Jun, Pdk4, Pex11a, Pex19, Pmvk, Por, Psma5, Psma7, Psmb4, Psmb5, Psmb6, Psmd4, Pxmp4, Saa3, Serpine1, Slc25a20, Slc27a4 (PMID 18467677)
- Adtrp, Arpp19, Atad3a, Creb3l3, Csrp3, Cyp4a31, Cyp4f15, Entpd5, Hsdl2, Mat2a, Mpp1, Nagk, Nceh1, Pank1, Pctp, Peg3, Rab9, Rapgef4, Rarres1, Slc22a5, Srxn1, Tmtc2, Treh, Ttc39a, Vwa8 (PMID 28558994)
- Bola2, Cbx6, Ccnf, Ccng1, Cdk1, Chkb, Eef1d, Eif3h, Eny2, Dipk1a, Mrps16, Ppt1, Ppt2, Rpl18, Polr1f, Ube2b, Ube2c (PMID 35678645)
- Ap2b1, Ap2s1, Cav3, Cfl1, Cttn, Esp15, Esp8, Espn, Mir133b, Mir17, Mir467d, Mir467f, Mir532, Vcl, Zyx (PMID 28126411)
- Acot12, Acot6, Acox2, Ccl2, Ccl3, Ccl4, Cyp2c29, Decr1, Ephx1, Fabp3, Gpd2, Hprt1, Lpl, Nqo1 (PMID 23626681)
- Cct3, Dnajc15, Fbxo21, Fkbp1a, Grpel2, Hsp90aa1, Hspb1, Hspd1, Hspe1, Map1lc3a, Psma1, Psmb3, Psmc4, Psmd14 (PMID 21318169)
- Amotl2, Areg, Ccn1, Ccnb2, Ccnd2, Ccnd3, Lats1, Mki67, Mob1b, Stk3, Stk4, Wwtr1, Yap1 (PMID 36152675)
- Akr1b7, Cyp2a4, Cyp2b9, Cyp4a10, Gstm3, Mt3, Myc, Nfe2l2, Nr1i2, Nr1i3, Pparg, S100a8 (PMID 18281256)
- Aqp7, Ascl3, Cyp27a1, Cyp2c53-ps, Cyp4a12a, Cyp4a12b, Cyp8b1, Hyal6, Mtnr1a, Syne2, Zfp82 (PMID 39778857)
- Bcl2, Bcl2l10, Ccna2, Ccnb1, Ccne1, Dnmt1, Dnmt3b, Kit, Mtor, Tet1 (PMID 32320774)
- Bltp3a, Ces1g, Ces2c, Cyp2c65, Cyp3a41a, Gstm2, Ndufc1, Ndufs7, Uqcr11, Uqcrq (PMID 20936131)
- Fdft1, Hmgcr, Idi1, Pex1, Pex12, Pex13, Pex14, Pex16, Pex3 (PMID 19429403)
- Atf4, Ddit3, Hspa5, Hyou1, Sod1, Sod2, Trib3, Xbp1 (PMID 32578922)
- Atg12, Atg3, Atg5, Gabarapl1, Map1lc3b, Pik3c3, Sqstm1, Ulk1 (PMID 26879310)
- Acat1, Acss1, Acss2, Dgat1, Hnf4a, Lrp11, Scd3 (PMID 30657992)
- Abcb4, Abcc3, Abcc4, Abcg8, Slco1b2, Slco2b1 (PMID 38181850)
- Apoa4, Fasn, Mir182, Mir183, Mir96, Srebf1 (PMID 25092180)
- Blvrb, Gpx2, Gsta1, Mgst2, Mgst3, Mpo (PMID 20118188)
- Hoxa5, Hoxb7, Hoxc5, Hoxd10, Pdx1, Zeb1 (PMID 32534105)
- Ces1d, Ces1e, Ces1f, Ces2e (PMID 30685356)
- Chst1, Gpi1, Hsd17b2, Nat2 (PMID 37422089)
- Myd88, Rela, Tlr4, Traf6 (PMID 35066053)
- Sirt1, Sirt3, Sirt5, Sirt6 (PMID 31016965)
- Bad, Bax, Trp53 (PMID 37044272)
- Birc5, Cyp3a13, Nr1h3 (PMID 25949234)
- Cd36, Cidec, Lipg (PMID 28049043)
- Cs, Ogdh, Slc2a2 (PMID 28947262)
- Il1b, Il6, Tnf (PMID 19051282)
- Ppara, Ppard, Ppargc1a (PMID 22154759)
- Pcna, Ucp2 (PMID 21499893)
- Abcg2 (PMID 23435180)
- Aco2 (PMID 36436258)
- Cyp19a1 (PMID 35104888)
- Egr1 (PMID 27153767)
- Slc27a1 (PMID 38182912)
- Mogat1 (PMID 23567314)
- Mvk (PMID 30508572)
- Pnpla2 (PMID 34252412)
- Tslp (PMID 31904477)
- Ugt2b5 (PMID 3117546)
- Vnn1 (PMID 32822737)

Perfluorooctanoic acid affects the expression of mRNA:
- A2m, Abca3, Acaa2, Acad11, Acadm, Acads, Acot3, Acox1, Acsl1, Acsl3, Acsl4, Acsl5, Adamts12, Adh1, Adh7, Adhfe1, Adora1, Akr1c18, AKR1C3, Akr1c6, Aldh1b1, Aldh1l1, Aldh9a1, Aldob, Amph, Amy2a5, Angptl4, Apcs, Aqp3, Aqp9, Asb13, Atf4, Bet1, C1ra, C1s1, C2, C3, C4b, C4bp, C8a, C8b, C8g, Cat, Ccn5, Cela2a, Celf2, Cfb, Cfh, Cfi, Chpt1, Cirsr, Cldn18, Cldn2, Cpt1a, Cpt2, Crp, Csrp1, Ctnnd1, Cyp2c37, Cyp2c39, Cyp2c70, Cyp2d12, Cyp2d13, Cyp2d22, Cyp2d26, Cyp2e1, Cyp2f2, Cyp3a25, CYP4A11, Cyp4a14, CYP4A22, Cyp51, Cyp7b1, Decr2, Dedd, Dlat, Dlc1, Dnajc21, Dock11, Dsp, Eci1, Edf1, Efna1, Eif4ebp2, Eno1, Enpp3, Ephx2, F10, F11, F13b, F2, F5, F7, Fbp2, Fga, Fgb, Fgfr3, Fgfr4, Fgg, Fzd7, Gaa, Galk1, Galm, Galt, Gapdh, Gast, Gck, Gcnt2, Gfra1, Glb1, Gna13, Gopc, Gpi1, Gsta2, Gsta3, Gsta4, Gstp1, Gstt1, Gstt2, Gucy2c, Hadh, Hbb-y, Hivep1, Hoxb2, Hsp90b1, Hspa9, Id2, Ier5, Ifna5, Ints1, Ivd, Kif13a, Kirrel3, Klkb1, Lasp1, Lef1, Lima1, Lrp2, Lta4h, Mapk6, Masp1, Mcoln2, Mdh1, Mdh2, Mest, Mlc1, Mtmr7, Ncor1, Nfib, Npnt (PMID 19429403)
- Nr4a2, Nrp1, Nsd3, Nt5e, Oaz2, Pcx, Pdgfc, Pdk4, Pdpn, Pfkfb1, Pfkl, Pgk1, Pgm2, Pklr, Pla2g4b, Plscr1, Ppil3, Ppp1r1a, Ppp2r5a, Prkca, Prkd1, Proc, Psma1, Psma2, Psma3, Psma4, Psma5, Psma6, Psma7, Psmb1, Psmb10, Psmb2, Psmb3, Psmb4, Psmb5, Psmb6, Psmb7, Psmc1, Psmc6, Psmd1, Psmd11, Psmd12, Psmd13, Psmd14, Psmd2, Psmd3, Psmd4, Psmd6, Psmd7, Psmd8, Psme1, Ptprd, Ptprf, Rcan2, Rdh5, Retnla, Rpia, Rras2, Rwdd4a, Saa4, Sacs, Sds, Serpina1a, Serpind1, Serpine1, Serping1, Slc1a3, Slc27a2, Slc27a3, Smarce1, Snrpb2, Sorbs1, Syngr1, Tcf4, Trpc1, Ugt1a2, Ugt2b1, Ugt2b36, Ugt2b5, Uroc1, Vcp, Vgll3, Vsnl1, Vwf, Zeb2 (PMID 19429403)
- Abcc3, Abcd3, Acaa1a, Acadl, Acot1, Acot2, Agpat2, Akr1a1, Akr1c20, Aldh1a1, Aldh1a7, Aldh3a2, Aox1, Apoc4, Bhmt, Cbs, Cdo1, Ces1g, Ces1e, CES2, Ces2a, Ces2e, CES3, Cps1, Csad, Cth, Cyp1a2, Cyp21a1, Cyp2b10, Cyp2c29, Cyp2c50, Cyp2c55, Cyp2c65, Cyp2d10, Cyp2d9, Cyp3a13, Cyp4a10, Cyp4a12a, Cyp4f15, Dbi, Decr1, Dhrs4, Dmgdh, Ech1, Eci2, Ehhadh, Ephx1, Fabp1, Gls2, Glud1, Glul, Gpx4, Gstk1, Gstm1, Gstm2, Gstm3, Gstm4, Gstt3, Hal, Hmgcl, Inmt, Ldha, Mat1a, Me1, Mttp, Nfe2l2, Oat, Pctp, Por, Sar1b, Slc25a20, Slco1b2, Txn1, Ugt1a9, Ugt2a3, Ugt2b34, Ugt2b35 (PMID 18281256)
- Csn2, Egf, Lalba, Ltf (PMID 17132714)
- Fdps, Lhcgr, Mvd, Pmvk (PMID 30508572)
- Acbd3, Hsd3b1 (PMID 21712084)
- Ppara, Pparg (PMID 22154759)
- Sirt4, Sirt7 (PMID 31016965)
- Cyp7a1 (PMID 38182912)
- Pdia4 (PMID 32578922)

Perfluorooctanoic acid results in decreased expression of mRNA:
- Abca3, Abcg5, Abcg8, Acsm1, Adh7, Akr1c14, AKR1C2, Akr1d1, Aldh1b1, Apoa1, Apoa5, Apoc3, Apoc4, Apof, Atp8b1, Baat, Cyp27a1, CYP2D6, Cyp2e1, Cyp3a41a, Cyp7a1, Cyp8b1, Gm2a, Hexb, Hpgd, Hsd11b1, Hsd3b1, Lcat, Mogat2, Mtmr6, Nr1h3, Pemt, Phyh, Pitpnc1, Pla1a, Plcb4, Pon1, Ppara, Rbp1, Rbp2, Rdh5, Sc5d, Scarb1, Slc27a5, Srd5a1, Sult1a1, Thrsp, Ugt2b1 (PMID 17681415)
- Acadsb, Aldh1l1, Apcs, C1ra, C1s1, C2, C4b, C4bp, C8a, C8b, C9, CES2, Cfb, Cfh, Cfi, Ctsc, Cyp1a1, Cyp2c29, Cyp2c70, Cyp3a25, CYP4F11, Cyp4f14, F11, F7, Fga, Fgb, Fgg, Gstm1, Klkb1, Mbl2, Orm2, Prlr, Psmb10, Psmb8, SERPINA1, Serpind1, Serpinf2, Ugt2b5 (PMID 18467677)
- C8g, Ndufa5, Ndufb11, Ndufb2, Ndufb3, Ndufb6, Ndufb7, Ndufb9, Ndufc2, Ndufs4, Ndufs5, Ndufs6, Ndufv2, Ndufv3, Orm1, Ppargc1a, Saa2, Serpina1b, Srebf2, Uqcr10, Uqcrc2 (PMID 20936131)
- Adh4, Ahr, Comt, Cyb5r3, Cyp17a1, Cyp1a2, Fbp1, Gad1, Gsta3, Gstm2, Hsd17b1, Hsd17b2, Mt2, Nat2, Pklr, Pon2, Snn, Srd5a2, Sult1e1, Ugt2a1 (PMID 20118188)
- Acp3, Asic1, Capn8, Fasn, G6pdx, Gpx6, Hbb-bs, Hsd3b5, Igkj2, Iglc1, Nr4a3, Pigr, Ppard, Sdr9c7, Sebox, Slc22a28, Srgap3 (PMID 30711707)
- Abcb11, Acox3, Acsm3, Acsm5, Apob, Fabp2, Lipc, Lrp1, Lrp2, Nr1i3, Slc10a2, Sort1 (PMID 30657992)
- Abcb1b, Acsl6, Arnt, Bdh2, Cxcl1, Eno2, Gck, Gckr, Pecr, Prps2, Sdha, Smarcal1 (PMID 23626681)
- Ar, Cyp51, Fdft1, Hmgcs1, Hsd17b3, Idi1, Lss, Msmo1, Nsdhl, Sqle (PMID 30508572)
- Mir127, Mir184, Mir187, Mir191, Mir223, Mir337, Mir410, Mir503, Mir674 (PMID 28126411)
- Calr, Hspa5, Pdia5, Ppib, Sae1 (PMID 21318169)
- Cyp2b10, Me1, Pdk4, Ppard, Pparg (PMID 22154759)
- Cpt1a, Cyp11a1, Sod1, Star (PMID 21712084)
- Flg2, Itgbl1, Loricrin, Nfkb1 (PMID 31904477)
- Dgat1, Dgat2, Rela (PMID 21499893)
- Slco1a1, Slco1a4, Slco1b2 (PMID 18703564)
- Ccnd1, Gclc (PMID 23567314)
- Cdh1, Gja1 (PMID 23948355)
- Ces1c, Ces2b (PMID 30685356)
- Dnmt3a, Pten (PMID 32320774)
- Gclm, Hmox1 (PMID 30547568)
- Hmgcr, Ldlr (PMID 26942110)
- Hnf4a, Srebf1 (PMID 25092180)
- Birc5 (PMID 36152675)
- Ccna1 (PMID 35678645)
- Slc10a1 (PMID 22414604)
- Slc22a7 (PMID 39778857)
- Slco1c1 (PMID 19429403)

Perfluorooctanoic acid results in increased expression of protein:
- Abat, Abca6, Abcd3, Abce1, Acad9, Acp1, Acsf2, Adh5, Adrm1, Ahcy, Ahsg, Aldoc, Anxa7, Apoa2, Apoa4, Asph, Bcl2l13, Ccar1, Ccar2, Ces1c, Cfb, Cltc, Copz1, Cpne3, Dab2, Dhx15, Dnajc3, Dyrk4, Eef2, Ehd1, Eno1, Enoph1, Eprs1, Faim, Fasn, Fbn1, Fgb, Fgg, Galk2, Gars1, Glo1, Glud1, Glul, Gpi1, Gstm1, Hmgcs2, Hpx, Hsp90aa1, Hypk, Iqgap1, Itih2, Itih4, Krt18, Lrp1, Ltf, Mat2a, Mif, Muc4, Ogfr, Pfkl, Pgm1, Ppp5c, Prdx3, Prdx5, Prdx6, Prkag1, Ptma, Raly, Rwdd1, Ryr2, Sap18, Seh1l, Sfn, Shmt1, Shmt2, Slc7a1, Slc7a5, Smarca4, Soat1, Spr, St3gal5, Syap1, Taldo1, Tars1, Tln1, Ybx3 (PMID 37422089)
- Cftr, Cic, Ctbp2, Fbln1, Fkbp4, Gpi1, H1f4, H2ac21, H3c1, Krt19, Mapk1, Med17, Mga, Nasp, Nfia, Pten, Sarnp, Selenop, Ssrp1, Stat4, Stat6, Usp10 (PMID 36214631)
- Areg, Ccnd1, Egfr, Esr1, Hgf, Hsd17b1, Hsd3b1, Igf1, Pcna (PMID 20118188)
- Banf1, Calr, H1f0, Lta4h, Mapk14, Mex3d, Naxe, Pfn1, Psip1 (PMID 28126411)
- Becn1, Il1b, Myd88, Rela, Tlr4, Traf6, Ulk1 (PMID 35066053)
- Acaa1a, Acadvl, Cyp4a10, Ehhadh (PMID 19751795)
- Crp, Gpt, Il6, Ptgs2 (PMID 26054880)
- Hells, Rif1, Tfrc, Vegfa (PMID 20025956)
- Cycs, Ern1, Ero1a (PMID 37044272)
- Gap43, Mapt, Syp (PMID 19211617)
- Abcg2, Cyp4a14 (PMID 23435180)
- Acadm, Tnf (PMID 21499893)
- Atf4, Ddit3 (PMID 32578922)
- Bax, Trp53 (PMID 28219760)
- Ces1g, Ces2c (PMID 30685356)
- Napa, Sqstm1 (PMID 26879310)
- Ppard, Pparg (PMID 22154759)
- Adipoq (PMID 34464680)
- Alpl (PMID 36435305)
- Gck (PMID 28947262)
- Mki67 (PMID 36152675)
- Serpina6 (PMID 29721586)

Perfluorooctanoic acid results in decreased expression of protein:
- Adrm1, Ahsg, Ccar1, Ccar2, Cnbp, Cul4a, Eif2s2, Helz2, Hsp90aa1, Irf6, Mif, Pcbp1, Pgm3, Polr2h, Ptma, Rad23b, Rwdd1, Sap18, Sfn, Smarca4, Trf, Ube2v2, Ybx3 (PMID 36214631)
- Anxa5, Apoa1, Calu, Ca3, Clta, Dbnl, Eif3a, Ephx1, Hdlbp, Insl3, Itsn1, S100a6, Scp2, Serpina1c, Serpina3k (PMID 28126411)
- Areg, Egfr, Esr1, Hgf, Hsd17b1, Hsd3b1, Pcna (PMID 22414604)
- Cdh2, Cldn11, Ctnnb1, Gja1, Ocln (PMID 25743374)
- Celf1, Esrp2, Pabpc1, Pabpn1, Ptbp1 (PMID 32320774)
- Fbxw7, Insig1, Insig2, Scap (PMID 25092180)
- Cyp11a1, Cyp17a1, Star (PMID 21712084)
- Slco1a1, Slco1a4, Slco1b2 (PMID 18703564)
- Cldn5, Tjp1 (PMID 35066053)
- Ppara, Ppard (PMID 22154759)
- Stx4a, Vti1a (PMID 26879310)
- Bcl2 (PMID 28219760)
- Hnf4a (PMID 27153767)
- Pomc (PMID 29721586)

Perfluorooctanoic acid results in increased activity of protein:
- Casp3 (PMID 33812015)
- Cat (PMID 1293309)
- CYP4A11 (PMID 8602878)
- Nfe2l2 (PMID 30114225)
- Nr1i3 (PMID 30203046)
- Pfkl (PMID 28947262)
- Ppara (PMID 10581215)
- Ppard (PMID 17047030)

Perfluorooctanoic acid results in increased phosphorylation of protein:
- Mapk1, Mapk3, Mapk8, Trp53 (PMID 37044272)
- Eif2s1 (PMID 32578922)
- Gsk3b (PMID 28947262)

Perfluorooctanoic acid results in increased cleavage of protein:
- Casp3, Parp1 (PMID 35066053)
- Srebf1, Srebf2 (PMID 25092180)
- Casp8 (PMID 37044272)

Perfluorooctanoic acid affects the expression of protein:
- Il6, Tnf (PMID 19540903)
- Ppara (PMID 22154759)

Perfluorooctanoic acid results in decreased activity of protein:
- Cat (PMID 26054880)
- Stat5b (PMID 30114225)

Perfluorooctanoic acid affects the splicing of mRNA:
- Fanci, Hjurp (PMID 32320774)

Perfluorooctanoic acid results in increased expression of protein modified form:
- Map1lc3a, Map1lc3b (PMID 26879310)

Perfluorooctanoic acid affects the activity of protein:
- Ctsb (PMID 26879310)

Perfluorooctanoic acid results in increased expression of:
- Mir5101 (PMID 39778857)

Perfluorooctanoic acid results in decreased phosphorylation of protein:
- Mtor (PMID 35066053)

Perfluorooctanoic acid results in increased localization of protein:
- Nr1i3 (PMID 27832320)

Perfluorooctanoic acid results in increased secretion of protein:
- Tnf (PMID 27682001)

Perfluorooctanoic acid results in increased expression of mRNA alternative form:
- Xbp1 (PMID 32578922)

Interactions in context:
- [perfluorooctanoic acid co-treated with Dietary Fats, Unsaturated] results in increased expression of ABCB1A mRNA (PMID 23626681)
- [perfluorooctanoic acid co-treated with Dietary Fats, Unsaturated] results in decreased expression of ABCB1B mRNA (PMID 23626681)
- PPARA protein promotes the reaction [perfluorooctanoic acid results in increased expression of ACAA1 mRNA] (PMID 18467677)
- PPARA gene mutant form inhibits the reaction [perfluorooctanoic acid results in increased expression of ACAA1A mRNA] (PMID 19751795)
- PPARA gene mutant form inhibits the reaction [perfluorooctanoic acid results in increased expression of ACAA1A protein] (PMID 19751795)
- PPARA protein promotes the reaction [perfluorooctanoic acid results in increased expression of ACAA1A mRNA] (PMID 20936131)
- Dietary Fats, Unsaturated promotes the reaction [perfluorooctanoic acid results in increased expression of ACAD10 mRNA] (PMID 23626681)
- PPARA protein promotes the reaction [perfluorooctanoic acid results in increased expression of ACAD10 mRNA] (PMID 18467677, 20936131)
- Dietary Fats, Unsaturated inhibits the reaction [perfluorooctanoic acid results in increased expression of ACAD11 mRNA] (PMID 23626681)
- PPARA protein promotes the reaction [perfluorooctanoic acid results in increased expression of ACAD11 mRNA] (PMID 18467677)
- [perfluorooctanoic acid co-treated with Dietary Fats, Unsaturated] results in increased expression of ACADL mRNA (PMID 23626681)
- [perfluorooctanoic acid co-treated with Dietary Fats, Unsaturated] results in increased expression of ACADM mRNA (PMID 23626681)
- Dietary Fats, Unsaturated inhibits the reaction [perfluorooctanoic acid results in increased expression of ACADSB mRNA] (PMID 23626681)
- PPARA protein promotes the reaction [perfluorooctanoic acid results in decreased expression of ACADSB mRNA] (PMID 18467677)
- PPARA affects the reaction [perfluorooctanoic acid results in increased expression of ACADVL mRNA] (PMID 19751795)
- PPARA affects the reaction [perfluorooctanoic acid results in increased expression of ACADVL protein] (PMID 19751795)
- PPARA protein promotes the reaction [perfluorooctanoic acid results in increased expression of ACADVL mRNA] (PMID 18467677)
- PPARA protein promotes the reaction [perfluorooctanoic acid results in increased expression of ACAT2 mRNA] (PMID 18467677)
- [perfluorooctanoic acid co-treated with perfluorooctane sulfonic acid co-treated with perfluoro-n-nonanoic acid co-treated with perfluorohexanesulfonic acid co-treated with ammonium 2,3,3,3-tetrafluoro-2-(heptafluoropropoxy)-propanoate] results in decreased expression of ACE2 mRNA (PMID 36270329)
- Dietary Fats, Unsaturated promotes the reaction [perfluorooctanoic acid results in increased expression of ACLY mRNA] (PMID 23626681)
- PPARA protein promotes the reaction [perfluorooctanoic acid results in increased expression of ACOT1 mRNA] (PMID 20936131)
- Dietary Fats, Unsaturated inhibits the reaction [perfluorooctanoic acid results in increased expression of ACOT12 mRNA] (PMID 23626681)
- Dietary Fats, Unsaturated inhibits the reaction [perfluorooctanoic acid results in increased expression of ACOT2 mRNA] (PMID 23626681)
- PPARA protein promotes the reaction [perfluorooctanoic acid results in increased expression of ACOT2 mRNA] (PMID 20936131)
- Dietary Fats, Unsaturated promotes the reaction [perfluorooctanoic acid results in increased expression of ACOT3 mRNA] (PMID 23626681)
- PPARA protein promotes the reaction [perfluorooctanoic acid results in increased expression of ACOT3 mRNA] (PMID 20936131)
- Dietary Fats, Unsaturated promotes the reaction [perfluorooctanoic acid results in increased expression of ACOT6 mRNA] (PMID 23626681)
- Dietary Fats, Unsaturated promotes the reaction [perfluorooctanoic acid results in increased expression of ACOT8 mRNA] (PMID 23626681)
- Dietary Fats promotes the reaction [perfluorooctanoic acid results in increased expression of ACOX1 mRNA] (PMID 30711707)
- Dietary Fats, Unsaturated inhibits the reaction [perfluorooctanoic acid results in increased expression of ACOX1 mRNA] (PMID 23626681)
- PPARA gene mutant form inhibits the reaction [perfluorooctanoic acid results in increased expression of ACOX1 mRNA] (PMID 32822737)
- PPARA protein affects the reaction [perfluorooctanoic acid results in increased expression of ACOX1 mRNA] (PMID 23143925, 28558994)
- PPARA protein promotes the reaction [perfluorooctanoic acid results in increased expression of ACOX1 mRNA] (PMID 18281256, 18467677, 20936131)
- PPARA protein promotes the reaction [perfluorooctanoic acid results in increased expression of ACSL1 mRNA] (PMID 18467677, 20936131)
- PPARA protein promotes the reaction [perfluorooctanoic acid results in increased expression of ACSL4 mRNA] (PMID 18467677, 20936131)
- PPARA protein promotes the reaction [perfluorooctanoic acid results in increased expression of ACSL5 mRNA] (PMID 18467677, 20936131)
- Dietary Fats, Unsaturated promotes the reaction [perfluorooctanoic acid results in increased expression of ACSL6 mRNA] (PMID 23626681)
- Dietary Fats, Unsaturated promotes the reaction [perfluorooctanoic acid results in increased expression of ADH4 mRNA] (PMID 23626681)
- PPARA promotes the reaction [perfluorooctanoic acid results in increased expression of ADH4 mRNA] (PMID 20118188)
- PPARA protein inhibits the reaction [perfluorooctanoic acid results in decreased expression of ADH7 mRNA] (PMID 18467677)
- [Dietary Fats co-treated with perfluorooctanoic acid co-treated with perfluorooctane sulfonic acid co-treated with perfluorohexanesulfonic acid] results in increased expression of ADIPOQ protein (PMID 34464680)
- Dietary Fats inhibits the reaction [[perfluorooctanoic acid co-treated with perfluorooctane sulfonic acid co-treated with perfluorohexanesulfonic acid] results in increased expression of ADIPOQ protein] (PMID 34464680)
- [perfluorooctane sulfonic acid co-treated with perfluorooctanoic acid co-treated with perfluoro-n-nonanoic acid co-treated with perfluorohexanesulfonic acid co-treated with ammonium 2,3,3,3-tetrafluoro-2-(heptafluoropropoxy)-propanoate] results in increased expression of ADIPOQ mRNA (PMID 39111555)
- [perfluorooctanoic acid co-treated with Dietary Fats] results in increased expression of ADIPOQ protein (PMID 34464680)
- [perfluorooctanoic acid co-treated with perfluorooctane sulfonic acid co-treated with perfluorohexanesulfonic acid co-treated with Dietary Fats] results in increased expression of ADIPOQ protein (PMID 34464680)
- [perfluorooctanoic acid co-treated with perfluorooctane sulfonic acid co-treated with perfluorohexanesulfonic acid] results in increased expression of ADIPOQ protein (PMID 34464680)
- PPARA protein affects the reaction [perfluorooctanoic acid results in increased expression of AKR1B7 mRNA] (PMID 18281256)
- [perfluorooctanoic acid co-treated with perfluorooctane sulfonic acid co-treated with perfluoro-n-nonanoic acid co-treated with perfluorohexanesulfonic acid co-treated with ammonium 2,3,3,3-tetrafluoro-2-(heptafluoropropoxy)-propanoate] results in decreased expression of ALAS2 mRNA (PMID 36270329)
- PPARA protein promotes the reaction [perfluorooctanoic acid results in increased expression of ALDH1A7 mRNA] (PMID 18467677)
- PPARA protein promotes the reaction [perfluorooctanoic acid results in decreased expression of ALDH1L1 mRNA] (PMID 18467677)
- PPARA protein promotes the reaction [perfluorooctanoic acid results in increased expression of ALDH3A2 mRNA] (PMID 18467677, 20936131)
- PPARA protein promotes the reaction [perfluorooctanoic acid results in increased expression of ALDH9A1 mRNA] (PMID 18467677)
- [perfluorooctanoic acid co-treated with perfluorooctane sulfonic acid co-treated with perfluoro-n-nonanoic acid co-treated with perfluorohexanesulfonic acid co-treated with ammonium 2,3,3,3-tetrafluoro-2-(heptafluoropropoxy)-propanoate] results in decreased expression of ANPEP mRNA (PMID 36270329)
- PPARA protein promotes the reaction [perfluorooctanoic acid results in decreased expression of APCS mRNA] (PMID 18467677)
- Dietary Fats promotes the reaction [perfluorooctanoic acid results in increased expression of APOB mRNA] (PMID 30711707)
- Estradiol inhibits the reaction [perfluorooctanoic acid results in decreased expression of AREG protein] (PMID 22414604)
- Estradiol promotes the reaction [Progesterone inhibits the reaction [perfluorooctanoic acid results in decreased expression of AREG protein]] (PMID 22414604)
- Progesterone inhibits the reaction [perfluorooctanoic acid results in decreased expression of AREG protein] (PMID 22414604)
- Progesterone promotes the reaction [Estradiol inhibits the reaction [perfluorooctanoic acid results in decreased expression of AREG protein]] (PMID 22414604)
- [perfluorooctanoic acid co-treated with Dietary Fats, Unsaturated] results in decreased expression of ARNT mRNA (PMID 23626681)
- 1,2-Dihydroxybenzene-3,5-Disulfonic Acid Disodium Salt inhibits the reaction [perfluorooctanoic acid results in increased expression of ATF4 mRNA] (PMID 32578922)
- 2-aminoethoxydiphenyl borate inhibits the reaction [perfluorooctanoic acid results in increased expression of ATF4 mRNA] (PMID 32578922)
- 2-aminoethoxydiphenyl borate inhibits the reaction [perfluorooctanoic acid results in increased expression of ATF4 protein] (PMID 32578922)
- 4-phenylbutyric acid inhibits the reaction [perfluorooctanoic acid results in increased expression of ATF4 mRNA] (PMID 32578922)
- 4-phenylbutyric acid inhibits the reaction [perfluorooctanoic acid results in increased expression of ATF4 protein] (PMID 32578922)
- 7-methyl-5-(1-((3-(trifluoromethyl)phenyl)acetyl)-2,3-dihydro-1H-indol-5-yl)-7H-pyrrolo(2,3-d)pyrimidin-4-amine inhibits the reaction [perfluorooctanoic acid results in increased expression of ATF4 protein] (PMID 32578922)
- Acetylcysteine promotes the reaction [perfluorooctanoic acid results in increased expression of ATF4 mRNA] (PMID 32578922)
- Dantrolene affects the reaction [perfluorooctanoic acid results in increased expression of ATF4 protein] (PMID 32578922)
- GSK2656157 inhibits the reaction [perfluorooctanoic acid results in increased expression of ATF4 protein] (PMID 32578922)
- KIRA6 inhibits the reaction [perfluorooctanoic acid results in increased expression of ATF4 protein] (PMID 32578922)
- Dietary Fats, Unsaturated promotes the reaction [perfluorooctanoic acid results in increased expression of BDH2 mRNA] (PMID 23626681)
- NR1H3 protein affects the reaction [perfluorooctanoic acid results in increased expression of BIRC5 mRNA] (PMID 25949234)
- PPARA promotes the reaction [perfluorooctanoic acid results in decreased expression of BLVRB mRNA] (PMID 20118188)
- PPARA protein promotes the reaction [perfluorooctanoic acid results in decreased expression of C1R mRNA] (PMID 18467677)
- PPARA protein promotes the reaction [perfluorooctanoic acid results in decreased expression of C1S mRNA] (PMID 18467677)
- PPARA protein promotes the reaction [perfluorooctanoic acid results in decreased expression of C2 mRNA] (PMID 18467677)
- PPARA protein promotes the reaction [perfluorooctanoic acid results in decreased expression of C4B mRNA] (PMID 18467677)
- PPARA protein promotes the reaction [perfluorooctanoic acid results in decreased expression of C4BP mRNA] (PMID 18467677)
- PPARA protein inhibits the reaction [perfluorooctanoic acid results in increased expression of C6 mRNA] (PMID 18467677)
- PPARA protein promotes the reaction [perfluorooctanoic acid results in decreased expression of C8A mRNA] (PMID 18467677)
- PPARA protein promotes the reaction [perfluorooctanoic acid results in decreased expression of C8B mRNA] (PMID 18467677)
- PPARA protein promotes the reaction [perfluorooctanoic acid results in decreased expression of C9 mRNA] (PMID 18467677)
- PPARA protein affects the reaction [perfluorooctanoic acid results in decreased expression of CALR mRNA] (PMID 21318169)
- NFE2L2 gene mutant form promotes the reaction [perfluorooctanoic acid results in increased activity of CASP3 protein] (PMID 33812015)
- Quercetin inhibits the reaction [perfluorooctanoic acid results in decreased activity of CAT protein] (PMID 26054880)
- Dietary Fats, Unsaturated promotes the reaction [perfluorooctanoic acid results in increased expression of CCL2 mRNA] (PMID 23626681)
- Dietary Fats, Unsaturated promotes the reaction [perfluorooctanoic acid results in increased expression of CCL3 mRNA] (PMID 23626681)
- PPARA protein promotes the reaction [perfluorooctanoic acid results in increased expression of CCND1 mRNA] (PMID 18467677)
- PPARA protein affects the reaction [perfluorooctanoic acid results in increased expression of CCT3 mRNA] (PMID 21318169)
- PPARA gene mutant form inhibits the reaction [perfluorooctanoic acid results in increased expression of CD36 mRNA] (PMID 28049043)
- PPARA protein promotes the reaction [perfluorooctanoic acid results in increased expression of CDC20 mRNA] (PMID 18467677)
- [perfluorooctanoic acid co-treated with Tretinoin] results in decreased expression of CDH1 mRNA (PMID 23948355)
- PPARA protein promotes the reaction [perfluorooctanoic acid results in increased expression of CDKN1A mRNA] (PMID 18467677)
- PPARA protein promotes the reaction [perfluorooctanoic acid results in increased expression of CDKN3 mRNA] (PMID 18467677)
- 2-chloro-5-nitrobenzanilide inhibits the reaction [[Dexamethasone co-treated with INS1 protein co-treated with 1-Methyl-3-isobutylxanthine co-treated with perfluorooctanoic acid] results in increased expression of CEBPA mRNA] (PMID 29094436)
- [Dexamethasone co-treated with INS1 protein co-treated with 1-Methyl-3-isobutylxanthine co-treated with perfluorooctanoic acid] results in increased expression of CEBPA mRNA (PMID 29094436)
- PPARA gene mutant form inhibits the reaction [perfluorooctanoic acid results in decreased expression of CES1C mRNA] (PMID 30685356)
- PPARA gene mutant form inhibits the reaction [perfluorooctanoic acid results in increased expression of CES1G protein] (PMID 30685356)
- PPARA protein promotes the reaction [perfluorooctanoic acid results in decreased expression of CES2 mRNA] (PMID 18467677)
- [PPARA gene mutant form affects the susceptibility to perfluorooctanoic acid] which results in increased expression of CES2A mRNA (PMID 30685356)
- PPARA gene mutant form inhibits the reaction [perfluorooctanoic acid results in decreased expression of CES2B mRNA] (PMID 30685356)
- PPARA protein promotes the reaction [perfluorooctanoic acid results in decreased expression of CFB mRNA] (PMID 18467677)
- PPARA protein promotes the reaction [perfluorooctanoic acid results in decreased expression of CFH mRNA] (PMID 18467677)
- PPARA protein promotes the reaction [perfluorooctanoic acid results in decreased expression of CFI mRNA] (PMID 18467677)
- PPARA gene mutant form inhibits the reaction [perfluorooctanoic acid results in increased expression of CIDEC mRNA] (PMID 28049043)
- [perfluorooctanoic acid co-treated with perfluorooctane sulfonic acid co-treated with perfluoro-n-nonanoic acid co-treated with perfluorohexanesulfonic acid co-treated with ammonium 2,3,3,3-tetrafluoro-2-(heptafluoropropoxy)-propanoate] results in decreased expression of COL14A1 mRNA (PMID 36270329)
- [perfluorooctanoic acid co-treated with perfluorooctane sulfonic acid co-treated with ammonium 2,3,3,3-tetrafluoro-2-(heptafluoropropoxy)-propanoate co-treated with perfluorobutanesulfonic acid] results in increased expression of COL1A1 mRNA (PMID 39141488)
- perfluorooctanoic acid promotes the reaction [Dietary Fats results in increased expression of COL1A1 mRNA] (PMID 30711707)
- [perfluorooctanoic acid co-treated with perfluorooctane sulfonic acid co-treated with ammonium 2,3,3,3-tetrafluoro-2-(heptafluoropropoxy)-propanoate co-treated with perfluorobutanesulfonic acid] results in increased expression of COL4A1 mRNA (PMID 39141488)
- [perfluorooctanoic acid co-treated with Dietary Fats, Unsaturated] results in decreased expression of COMT mRNA (PMID 23626681)
- PPARA promotes the reaction [perfluorooctanoic acid results in increased expression of COMT mRNA] (PMID 20118188)
- Dietary Fats promotes the reaction [perfluorooctanoic acid results in increased expression of CPT1A mRNA] (PMID 30711707)
- Dietary Fats, Unsaturated promotes the reaction [perfluorooctanoic acid results in increased expression of CPT1B mRNA] (PMID 23626681)
- Dietary Fats, Unsaturated promotes the reaction [perfluorooctanoic acid results in increased expression of CPT2 mRNA] (PMID 23626681)
- PPARA protein promotes the reaction [perfluorooctanoic acid results in increased expression of CPT2 mRNA] (PMID 18467677, 20936131)
- Dietary Fats, Unsaturated inhibits the reaction [perfluorooctanoic acid results in increased expression of CRAT mRNA] (PMID 23626681)
